# ADRA2B-PPP1R9B complex

Organism: Homo sapiens
Source: CORUM
Cell line: COS M6 cells
Purification: coimmunoprecipitation
Reference: PMID 24114805

Subunits (2):
- ADRA2B (adrenoceptor alpha 2B): Alpha-2B adrenergic receptor
- PPP1R9B (protein phosphatase 1 regulatory subunit 9B): Neurabin-2

Functions: G protein-coupled receptor signaling pathway; calcium-mediated signaling; adrenergic receptor signaling pathway
Disease: Autosomal dominant cortical myoclonus and epilepsy (ADCME) is characterized by distal, fairly rhythmic myoclonus and epilepsy with variable severity. The study shows that mutation in the alpha 2 adrenergic receptor subtype B (alpha-2B-AR) is associated with ADCME by identifying an in-frame insertion/deletion in 2 Italian families. The mutation alters several conserved residues of the third intracellular loop, hampering neither the alpha-2B-AR plasma membrane localization nor the arrestin-mediated internalization capacity, but altering the binding with the scaffolding protein spinophilin (neurabin-2) upon neurotransmitter activation. Spinophilin, in turn, regulates interaction of G protein coupled receptors with regulator of G protein signaling proteins. Accordingly, the mutant alpha-2B-AR increases the epinephrine-stimulated calcium signaling (PMID: 24114805).
